Curated chemical-gene interactions, Comparative Toxicogenomics Database
Organism: Mus musculus

The compound results in increased expression of mRNA:
- Acta1, Acvr1c, Acvr2b, Adamts1, Adamts8, Amh, Amhr2, Apaf1, Axin1, Axin2, B2m, Bax, Bcl2, Bcor, Bid, Bmp1, Bmp4, Bmp6, Bmp7, Bmp8b, Bmper, Ccn4, Ccnd1, Ccnd2, Ccne1, Cd44, Cdc25a, Cdk1, Cdk2, Cdk6, Cdk7, Cdkn2a, Cdkn2b, Cdkn2d, Chd7, Chrd, Col11a1, Col2a1, Csnk1g1, Csnk1g2, Csnk2a2, Csnk2b, Ctnnd1, Dcn, Dkk3, Dvl1, Dvl3, E2f1, E2f2, E2f3, E2f4, Ephb6, Fadd, Fas, Fbxw11, Fgf4, Fgfr1, Flna, Fn1, Fnta, Foxc2, Foxe1, Fst, Fzd1, Fzd10, Fzd2, Fzd3, Fzd4, Fzd7, Fzd8, Gapdh, Gdf10, Gdf11, Gdf15, Gdf5, Gdf7, Gli1, Gsk3a, Gusb, Has1, Hdac4, Hdac5, Hdac7, Hhip, Hprt1, Icam1, Ikbkb, Ikbkg, Il17f, Inhba, Itga5, Kmt2b, Lefty1, Ltbp2, Ltbp3, Ltbp4, Meox2, Mmp14, Mmp15, Mmp8, Mmp9, Myc, Nfkb2, Ngf, Ngfr, Nherf1, Nodal, Nog, Pecam1, Porcn, Ppp2cb, Ppp2r1a, Ptch1, Ptch2, Nectin1, Pygo2, Rela, Rplp2, Senp2, Sfrp4, Sfrp5, Shox2, Ski, Smad2, Smad3, Spp1, Tcf7, Tcof1, Tgfa, Tgfbr2, Tgfbr3, Thbs3, Timp3, Tle3, Tle4, Tnf, Tnfrsf10b, Tnfrsf1a, Tnfrsf25, Traf2, Trp53, Vtn, Wnt1, Wnt16, Wnt3, Wnt3a, Wnt7a, Wnt8a, Wnt8b, Wnt9a (PMID 27915011)
- Zic4 (PMID 27915011)
- Arhgef6, Bhmt2, Ckmt2, Clcn2, Eral1, Flt4, Frat1, Gys2, Hdgfl2, Hs3st1, Lrrc2, Mthfd1, Nat8f1, Osmr, Pdgfa, Pdgfrl, Pitrm1, Prkcd, Ptges, Slc1a2, Smarca5, Son, Sp1, Sprr1a, SPRR2A, Tnc (PMID 15251184)
- Cyp1a2, Cyp2a4, Cyp2a5, CYP2C18, Cyp2c29, Cyp2c37, Cyp2d22, Cyp3a11 (PMID 30503582)
- Irf7, Mavs, Stat1 (PMID 27923600)
- Rhox5, Rhox6, Rhox9 (PMID 19679824)
- Cd74, Tmem54 (PMID 31215104)
- Cdkn1a, Jun (PMID 25549359)
- Ddo (PMID 26961959)
- Foxp3 (PMID 19109157)
- Mir142 (PMID 29844410)
- Mir15b (PMID 33640489)
- Msr1 (PMID 29718165)
- Nes (PMID 19415779)
- Slc12a5 (PMID 23440186)
- Slc25a31 (PMID 19167530)
- Sox30 (PMID 24810894)
- Tjp1 (PMID 17524140)
- Tnfsf11 (PMID 17008384)
- Zic1 (PMID 17936758)

The compound results in decreased expression of mRNA:
- Acvr1, Apc, Atr, Bmp10, Bmp3, Bmp5, Bmpr1b, Btrc, Ccn2, Ccnb1, Ccnh, Cdkn1b, Creb1, Crebbp, Csnk1g3, Cul1, Cxxc4, Dact1, Dlx5, Efnb2, Ep300, Ephb1, Fgfr2, Flnb, Frzb, Hdac9, Irf6, Kcnj2, Lhx6, Ltbp1, Mapk8, Mapk9, Mmp10, Mmp16, Mn1, Mstn, Nfkb1, Pbx1, Prdm16, Pygo1, Rbl1, Rhoa, Rock1, Satb2, Skp1, Smad5, Smad9, Smurf2, Sox2, Tbx22, Tle1, Vax1, Wif1, Wnt7b, Zic3 (PMID 27915011)
- Ak4, Alox12b, Bnip3, Dnajc3, Gabarapl1, Ppp1r15a, Rack1, Scpep1, Sel1l, Selenos, Smpd2, Stard5, Tyrobp (PMID 15251184)
- Cdh1, Ctnnb1, Gja1, Gjb3, Gjc1 (PMID 19222872)
- Mir30c-2 (PMID 29844410)

The compound results in decreased methylation of gene:
- Akap6, Ampd3, Arap1, Axin2, Azi2, Bid, Ccl28, Cdc42ep4, Cdk8, Celf4, Cr2, Crybg2, Csnk1g3, Dctd, Efna5, Erdr1x, Esp38, Fat3, Filip1l, Fndc3a, Galc, Gphn, Gria4, Gsx1, Helb, Hic2, Htr1f, Kcnj3, Lrrc4c, Ly6c2, Magi2, Mir101c, Mir1952, Mir3087, Mir6370, Mir7018, Mir7039, Mrgprb8, Myom2, Nup35, Pex2, Pisd-ps3, Plec, Ppargc1a, Reep3, Rn4.5s, Scn5a, Slc29a3, Smyd2, Thsd7a, Tmem132b, Tmem47, Vsir (PMID 27923600)
- Abt1, Ibtk, Tcf3 (PMID 17581917)
- Cd74, Tmem54 (PMID 31215104)
- Nes (PMID 19415779)
- Sox30 (PMID 24810894)

The compound affects the expression of mRNA:
- Cntn1, Dvl2, Zic1 (PMID 27915011)
- Ran (PMID 17524140)

The compound results in increased expression of protein:
- Ctla4, Tnfrsf18 (PMID 19545742)
- Foxp3 (PMID 19109157)
- Rhox5 (PMID 19679824)

The compound results in decreased expression of protein:
- Dnmt1 (PMID 19222872)
- Dnmt3b (PMID 19679824)
- Il7r (PMID 19545742)

The compound results in decreased methylation of promoter:
- Foxp3 (PMID 19109157)
- Ptch1 (PMID 19155313)
- Rhox5 (PMID 19679824)

The compound affects the methylation of promoter:
- H1f8 (PMID 18184919)
- Oprm1 (PMID 17452465)
- Zic1 (PMID 17936758)

The compound results in increased acetylation of protein:
- H3f4 (PMID 19109157)
- H4c16 (PMID 19679824)

The compound results in increased expression of protein modified form:
- Casp3 (PMID 27915011)

The compound results in decreased methylation of enhancer:
- Irx1 (PMID 27923600)

The compound results in increased expression of:
- MIR1825 (PMID 28013219)

The compound results in increased acetylation of enhancer:
- Nes (PMID 19415779)

The compound affects the methylation of gene:
- Spi1 (PMID 17586044)

Interactions in context:
- the compound inhibits the reaction [Folic Acid results in increased expression of ACTA2 mRNA] (PMID 39617304)
- the compound inhibits the reaction [Folic Acid results in increased expression of ACTA2 protein] (PMID 39617304)
- [the compound co-treated with Tetrachlorodibenzodioxin] results in decreased expression of AK4 mRNA (PMID 15251184)
- the compound inhibits the reaction [Folic Acid results in decreased expression of ALB protein] (PMID 39617304)
- [the compound co-treated with Tetrachlorodibenzodioxin] results in decreased expression of ALOX12B mRNA (PMID 15251184)
- pyrimidin-2-one beta-ribofuranoside inhibits the reaction [APOBEC3B protein results in decreased amination of the compound] (PMID 18398609)
- [pyrimidin-2-one beta-ribofuranoside results in decreased activity of APOBEC3B protein] which results in increased susceptibility to the compound (PMID 18398609)
- [Tetrachlorodibenzodioxin co-treated with the compound] results in increased expression of ARHGEF6 mRNA (PMID 15251184)
- [[the compound co-treated with trichostatin A] affects the methylation of ATP1B2 promoter] which affects the expression of ATP1B2 mRNA (PMID 18836996, 18836996)
- the compound inhibits the reaction [Folic Acid results in increased expression of BAX mRNA] (PMID 39617304)
- [Tetrachlorodibenzodioxin co-treated with the compound] results in increased expression of BHMT2 mRNA (PMID 15251184)
- [the compound co-treated with Tetrachlorodibenzodioxin] results in decreased expression of BNIP3 mRNA (PMID 15251184)
- the compound inhibits the reaction [[bisphenol A affects the susceptibility to [Lipopolysaccharides co-treated with IFNG protein]] which results in decreased expression of CD36 mRNA] (PMID 29718165)
- the compound inhibits the reaction [Folic Acid results in decreased expression of CDH1 protein] (PMID 39617304)
- the compound promotes the reaction [Folic Acid results in decreased expression of CDH1 mRNA] (PMID 39617304)
- [the compound co-treated with Valproic Acid] results in increased expression of CDKN1A mRNA (PMID 19155313)
- [Tetrachlorodibenzodioxin co-treated with the compound] results in increased expression of CKMT2 mRNA (PMID 15251184)
- [Tetrachlorodibenzodioxin co-treated with the compound] results in increased expression of CLCN2 mRNA (PMID 15251184)
- [the compound co-treated with trichostatin A] results in decreased expression of COG8 mRNA (PMID 17524140)
- the compound promotes the reaction [Tetrachlorodibenzodioxin results in increased expression of CYP1A1 mRNA] (PMID 20116417)
- [the compound co-treated with Tetrachlorodibenzodioxin] results in decreased expression of DNAJC3 mRNA (PMID 15251184)
- the compound inhibits the reaction [Particulate Matter promotes the reaction [[ovalbumin-alum co-treated with Ovalbumin] results in increased expression of DNMT1 protein]] (PMID 30481581)
- the compound inhibits the reaction [Particulate Matter results in increased expression of DNMT1 protein] (PMID 30481581)
- DNMT1 affects the susceptibility to the compound (PMID 14581508)
- the compound inhibits the reaction [Folic Acid results in increased expression of DNMT3A mRNA] (PMID 39617304)
- the compound inhibits the reaction [Particulate Matter promotes the reaction [[ovalbumin-alum co-treated with Ovalbumin] results in increased expression of DNMT3A protein]] (PMID 30481581)
- the compound inhibits the reaction [Particulate Matter results in increased expression of DNMT3A protein] (PMID 30481581)
- the compound inhibits the reaction [Folic Acid results in increased expression of DNMT3B mRNA] (PMID 39617304)
- the compound inhibits the reaction [Particulate Matter promotes the reaction [[ovalbumin-alum co-treated with Ovalbumin] results in increased expression of DNMT3B protein]] (PMID 30481581)
- the compound inhibits the reaction [Particulate Matter results in increased expression of DNMT3B protein] (PMID 30481581)
- [[the compound co-treated with trichostatin A] affects the methylation of DUSP2 promoter] which affects the expression of DUSP2 mRNA (PMID 18836996, 18836996)
- [Tetrachlorodibenzodioxin co-treated with the compound] results in increased expression of ERAL1 mRNA (PMID 15251184)
- [Tetrachlorodibenzodioxin co-treated with the compound] results in increased expression of FLT4 mRNA (PMID 15251184)
- the compound inhibits the reaction [Folic Acid results in increased expression of FN1 mRNA] (PMID 39617304)
- [[the compound co-treated with trichostatin A] affects the methylation of FOXJ1 promoter] which affects the expression of FOXJ1 mRNA (PMID 18836996, 18836996)
- [the compound co-treated with TGFB1 protein] promotes the reaction [KLF10 protein binds to FOXP3 promoter] (PMID 19109157)
- TGFB1 protein promotes the reaction [the compound results in increased expression of FOXP3 protein] (PMID 19109157)
- Tetrachlorodibenzodioxin inhibits the reaction [the compound results in increased expression of FRAT1 mRNA] (PMID 15251184)
- [the compound co-treated with Tetrachlorodibenzodioxin] results in decreased expression of GABARAPL1 mRNA (PMID 15251184)
- [the compound co-treated with trichostatin A] results in increased expression of GSTA4 mRNA (PMID 19444856)
- [the compound co-treated with trichostatin A] results in increased expression of GSTK1 mRNA (PMID 19444856)
- [the compound co-treated with trichostatin A] results in increased expression of GSTO1 mRNA (PMID 19444856)
- [the compound co-treated with trichostatin A] results in increased expression of GSTP1 mRNA (PMID 19444856)
- [Tetrachlorodibenzodioxin co-treated with the compound] results in increased expression of GYS2 mRNA (PMID 15251184)
- the compound promotes the reaction [H3F4 protein modified form binds to RHOX5 promoter] (PMID 19679824)
- [the compound co-treated with Valproic Acid] results in increased acetylation of H4C16 protein (PMID 19155313)
- the compound inhibits the reaction [Folic Acid results in increased expression of HDAC1 protein] (PMID 39617304)
- [Tetrachlorodibenzodioxin co-treated with the compound] results in increased expression of HDGFL2 mRNA (PMID 15251184)
- [Tetrachlorodibenzodioxin co-treated with the compound] results in increased expression of HS3ST1 mRNA (PMID 15251184)
- the compound inhibits the reaction [[bisphenol A affects the susceptibility to [Lipopolysaccharides co-treated with IFNG protein]] which results in decreased expression of IL1B mRNA] (PMID 29718165)
- the compound inhibits the reaction [[bisphenol A affects the susceptibility to [Lipopolysaccharides co-treated with IFNG protein]] which results in decreased expression of MARCO mRNA] (PMID 29718165)
- the compound inhibits the reaction [[bisphenol A affects the susceptibility to [Lipopolysaccharides co-treated with IFNG protein]] which results in decreased expression of MMP9 mRNA] (PMID 29718165)
- the compound inhibits the reaction [[bisphenol A affects the susceptibility to [Lipopolysaccharides co-treated with IFNG protein]] which results in decreased expression of NOS2 mRNA] (PMID 29718165)
- the compound inhibits the reaction [[bisphenol A affects the susceptibility to [Lipopolysaccharides co-treated with IFNG protein]] which results in increased expression of IL6 mRNA] (PMID 29718165)
- the compound inhibits the reaction [[bisphenol A affects the susceptibility to [Lipopolysaccharides co-treated with IFNG protein]] which results in increased expression of TNF mRNA] (PMID 29718165)
- the compound inhibits the reaction [lipopolysaccharide, E coli O55-B5 results in increased expression of IL6 mRNA] (PMID 24440346)
- the compound inhibits the reaction [lipopolysaccharide, E coli O55-B5 results in increased expression of IL6 protein] (PMID 24440346)
- the compound inhibits the reaction [[Dexamethasone co-treated with 1-Methyl-3-isobutylxanthine co-treated with INS protein] results in decreased expression of ST6GAL1 mRNA] (PMID 28031460)
- the compound inhibits the reaction [lipopolysaccharide, E coli O55-B5 results in increased phosphorylation of JAK2 protein] (PMID 24440346)
- [Tetrachlorodibenzodioxin co-treated with the compound] results in increased expression of LRRC2 mRNA (PMID 15251184)
- the compound promotes the reaction [Folic Acid results in increased expression of MBD4 protein] (PMID 39617304)
- the compound inhibits the reaction [Folic Acid results in increased expression of MMP2 mRNA] (PMID 39617304)
- [Tetrachlorodibenzodioxin co-treated with the compound] results in increased expression of MTHFD1 mRNA (PMID 15251184)
- the compound inhibits the reaction [Folic Acid results in decreased expression of MUTYH mRNA] (PMID 39617304)
- [Tetrachlorodibenzodioxin co-treated with the compound] results in increased expression of NAT8F1 mRNA (PMID 15251184)
- [the compound co-treated with trichostatin A] results in decreased methylation of NFE2L2 promoter (PMID 26991801)
- [trichostatin A co-treated with the compound] results in decreased methylation of NFE2L2 promoter (PMID 31181187)
- [the compound affects the methylation of OPRM1 promoter] which affects the expression of OPRM1 mRNA (PMID 17452465, 17452465)
- [Tetrachlorodibenzodioxin co-treated with the compound] results in increased expression of OSMR mRNA (PMID 15251184)
- [Tetrachlorodibenzodioxin co-treated with the compound] results in increased expression of PDGFA mRNA (PMID 15251184)
- [Tetrachlorodibenzodioxin co-treated with the compound] results in increased expression of PDGFRL mRNA (PMID 15251184)
- [Tetrachlorodibenzodioxin co-treated with the compound] results in increased expression of PITRM1 mRNA (PMID 15251184)
- [the compound co-treated with Tetrachlorodibenzodioxin] results in decreased expression of PPP1R15A mRNA (PMID 15251184)
- [Tetrachlorodibenzodioxin co-treated with the compound] results in increased expression of PRKCD mRNA (PMID 15251184)
- [the compound co-treated with Valproic Acid] results in increased expression of PTCH1 mRNA (PMID 19155313)
- [Tetrachlorodibenzodioxin co-treated with the compound] results in increased expression of PTGES mRNA (PMID 15251184)
- [the compound co-treated with Tetrachlorodibenzodioxin] results in decreased expression of RACK1 mRNA (PMID 15251184)
- the compound promotes the reaction [Tetrachlorodibenzodioxin results in increased expression of RAMP3 mRNA] (PMID 15251184)
- [the compound co-treated with trichostatin A] results in decreased expression of RAN mRNA (PMID 17524140)
- [[the compound co-treated with trichostatin A] affects the methylation of RPRM promoter] which affects the expression of RPRM mRNA (PMID 18836996, 18836996)
- [the compound co-treated with Tetrachlorodibenzodioxin] results in decreased expression of SCPEP1 mRNA (PMID 15251184)
- [the compound co-treated with Tetrachlorodibenzodioxin] results in decreased expression of SEL1L mRNA (PMID 15251184)
- [the compound co-treated with Tetrachlorodibenzodioxin] results in decreased expression of SELENOS mRNA (PMID 15251184)
- the compound inhibits the reaction [Carbon Tetrachloride results in decreased expression of SEPTIN9 protein] (PMID 27939986)
- the compound inhibits the reaction [bisphenol A results in decreased expression of SLC12A5 mRNA] (PMID 23440186)
- [Tetrachlorodibenzodioxin co-treated with the compound] results in increased expression of SLC1A2 mRNA (PMID 15251184)
- the compound promotes the reaction [Folic Acid results in decreased expression of SMAD7 mRNA] (PMID 39617304)
- [Tetrachlorodibenzodioxin co-treated with the compound] results in increased expression of SMARCA5 mRNA (PMID 15251184)
- [the compound co-treated with Tetrachlorodibenzodioxin] results in decreased expression of SMPD2 mRNA (PMID 15251184)
- [[the compound co-treated with trichostatin A] affects the methylation of SMPD3 promoter] which affects the expression of SMPD3 mRNA (PMID 18836996, 18836996)
- the compound inhibits the reaction [lipopolysaccharide, E coli O55-B5 affects the methylation of SOCS1 promoter] (PMID 24440346)
- [Tetrachlorodibenzodioxin co-treated with the compound] results in increased expression of SON mRNA (PMID 15251184)
- [Tetrachlorodibenzodioxin co-treated with the compound] results in increased expression of SP1 mRNA (PMID 15251184)
- [Tetrachlorodibenzodioxin co-treated with the compound] results in increased expression of SPRR2A mRNA (PMID 15251184)
- [the compound co-treated with Tetrachlorodibenzodioxin] results in decreased expression of STARD5 mRNA (PMID 15251184)
- the compound inhibits the reaction [lipopolysaccharide, E coli O55-B5 results in increased phosphorylation of STAT3 protein] (PMID 24440346)
- [[the compound co-treated with trichostatin A] affects the methylation of TIMP3 promoter] which affects the expression of TIMP3 mRNA (PMID 18836996, 18836996)
- [the compound co-treated with trichostatin A] results in increased expression of TJP1 mRNA (PMID 17524140)
- [Tetrachlorodibenzodioxin co-treated with the compound] results in increased expression of TNC mRNA (PMID 15251184)
- the compound inhibits the reaction [lipopolysaccharide, E coli O55-B5 results in increased expression of TNF mRNA] (PMID 24440346)
- the compound inhibits the reaction [lipopolysaccharide, E coli O55-B5 results in increased expression of TNF protein] (PMID 24440346)
- the compound promotes the reaction [Cholecalciferol results in increased expression of TNFSF11 mRNA] (PMID 17008384)
- [the compound co-treated with Tetrachlorodibenzodioxin] results in decreased expression of TYROBP mRNA (PMID 15251184)
- the compound inhibits the reaction [Folic Acid results in increased expression of VHL mRNA] (PMID 39617304)
- the compound inhibits the reaction [Folic Acid results in increased expression of VIM mRNA] (PMID 39617304)
- the compound inhibits the reaction [Folic Acid results in increased expression of VIM protein] (PMID 39617304)
- trichostatin A promotes the reaction [the compound results in increased expression of ZIC1 mRNA] (PMID 17936758)
- [the compound co-treated with trichostatin A] results in increased expression of ZIC3 mRNA (PMID 17524140)

Effects on cell and tissue processes:
- [the compound results in decreased cell cycle] which results in increased cell death, in Tumor Cells, Cultured (PMID 6207950)
- the compound results in increased cell differentiation, in 3T3 Cells (PMID 1703037)
- the compound results in decreased cell population proliferation, in Blood, Myeloid Cells, Cell Line (PMID 12933582)
- the compound results in decreased cell population proliferation, in Embryonic Structures, Mesencephalon, Neurons, Cell Line, Tumor (PMID 23441691)
- the compound inhibits the reaction [Cadmium affects cellular calcium ion homeostasis], in Heart (PMID 23902534)
- the compound results in decreased cellular metabolic process, in Embryo, Mammalian, Stem Cells (PMID 33865946)
- the compound inhibits the reaction [Folic Acid results in increased collagen fibril organization], in Kidney (PMID 39617304)
- the compound inhibits the reaction [[Folic Acid affects creatinine metabolic process] which results in increased abundance of Creatinine], in Serum (PMID 39617304)
- the compound affects DNA methylation, in Hepatic Stellate Cells, Cell Line, Transformed (PMID 31215104)
- the compound affects DNA methylation, in Liver, Cell Line, Tumor (PMID 31215104)
- [the compound affects DNA methylation] which results in decreased methylation of CD74 gene, in Hepatic Stellate Cells, Cell Line, Transformed (PMID 31215104)
- [the compound affects DNA methylation] which results in decreased methylation of CD74 gene, in Liver, Cell Line, Tumor (PMID 31215104)
- [the compound affects DNA methylation] which results in decreased methylation of TMEM54 gene, in Hepatic Stellate Cells, Cell Line, Transformed (PMID 31215104)
- [the compound affects DNA methylation] which results in decreased methylation of TMEM54 gene, in Liver, Cell Line, Tumor (PMID 31215104)
- the compound results in decreased DNA methylation, in Testis, Spermatozoa (PMID 14581508)
- the compound inhibits the reaction [[Particulate Matter results in increased susceptibility to OVAL protein] which affects eosinophil homeostasis], in Lung, Eosinophils (PMID 28495853)
- the compound inhibits the reaction [[Vehicle Emissions results in increased susceptibility to OVAL protein] which affects eosinophil homeostasis], in Lung, Eosinophils (PMID 28495853)
- the compound inhibits the reaction [Cadmium affects heart contraction], in Heart (PMID 23902534)
- the compound inhibits the reaction [Folic Acid results in increased histone H3-K9 acetylation], in Kidney (PMID 39617304)
- [the compound co-treated with trichostatin A] results in decreased hypermethylation of CpG island, in Prostate, Cell Line, Tumor (PMID 26991801)
- [[the compound co-treated with trichostatin A] results in decreased hypermethylation of CpG island] which results in decreased methylation of NFE2L2 promoter, in Prostate, Cell Line, Tumor (PMID 26991801)
- [the compound co-treated with trichostatin A] results in increased hypomethylation of CpG island, in Prostate, Cell Line, Tumor (PMID 29228771)
- [[the compound co-treated with trichostatin A] results in increased hypomethylation of CpG island] which results in decreased methylation of NFE2L2 promoter, in Prostate, Cell Line, Tumor (PMID 29228771)
- the compound results in increased hypomethylation of CpG island, in Testis, Spermatogonia (PMID 27396502)
- [the compound results in increased negative regulation of meiotic cell cycle phase transition] which results in increased meiotic S phase, in Testis, Spermatocytes (PMID 27396502)
- the compound results in increased negative regulation of meiotic cell cycle phase transition, in Testis, Spermatocytes (PMID 27396502)
- the compound results in increased positive regulation of apoptotic process, in Testis, Spermatogonia (PMID 27396502)
- the compound results in increased positive regulation of apoptotic process, in Testis, Spermatocytes (PMID 27396502)
- the compound results in increased positive regulation of apoptotic process, in Fetus, Branchial Region, Maxilla (PMID 27915011)
- the compound results in increased positive regulation of apoptotic process, in Fetus, Branchial Region, Mandible (PMID 27915011)
- the compound results in decreased positive regulation of cell population proliferation, in Fetus, Branchial Region, Maxilla (PMID 27915011)
- the compound results in decreased positive regulation of cell population proliferation, in Fetus, Branchial Region, Mandible (PMID 27915011)
- the compound results in increased positive regulation of DNA demethylation, in Fetus, Branchial Region (PMID 27923600)
- the compound inhibits the reaction [Particulate Matter promotes the reaction [[ovalbumin-alum co-treated with Ovalbumin] results in increased positive regulation of immunoglobulin production]], in Serum (PMID 30481581)
- the compound results in increased positive regulation of type I interferon-mediated signaling pathway, in Fetus, Branchial Region (PMID 27923600)
- the compound results in increased positive regulation of type I interferon-mediated signaling pathway, in Embryo, Mammalian, Maxilla, Mesenchymal Stem Cells, Cells, Cultured (PMID 27923600)
- the compound results in decreased spermatogenesis, in Testis (PMID 14581508, 27396502)

Compound: Decitabine (MeSH D000077209)
